Curated chemical-gene interactions, Comparative Toxicogenomics Database
Organism: Chrysemys picta

Interactions in context:
- the compound inhibits the reaction [[6-fluorotestosterone co-treated with Norgestrel] binds to and results in increased activity of AR protein] (PMID 33049310)
- the compound binds to and results in increased activity of ESR1 protein (PMID 33049310)

Compound: 7-dimethylamino-4-methylcoumarin (MeSH C092582)
